EC 2.4.1.167: sucrose 6(F)-alpha-galactosyltransferase

Reaction catalysed:
- sucrose + UDP-alpha-D-galactose = 6(F)-alpha-D-galactosylsucrose + UDP + H(+)
Comments:
- Involved in the synthesis of the trisaccharide planteose and higher analogs in the seeds of Plantago and Sesamum species.
Class: Transferases (EC 2.-.-.-) > Glycosyltransferases (EC 2.4.-.-) > Hexosyltransferases (EC 2.4.1.-)
Rhea reactions: sucrose + UDP-alpha-D-galactose = 6(F)-alpha-D-galactosylsucrose + UDP + H(+) (RHEA:10088)
